# Vernomygdin
KEGG compound C09585

Properties
- Formula: C19H24O7
- Exact mass: 364.1522
- Mol weight: 364.39

Classification
- Phytochemical compounds > Terpenoids > Sesquiterpenoids (C15) > Germacrenes

Cross-references
- CAS: 21871-14-7
- PubChem: 11776
- KNApSAcK: C00003390
- NIKKAJI: J17.876D
